A KEGG ortholog group

## Diseases
- Autosomal recessive microcephaly and chorioretinopathy (H01880)

## Functional classification
- KEGG Orthology (KO) > Brite Hierarchies > Protein families: genetic information processing > Chromosome and associated proteins
- KEGG Orthology (KO) > Brite Hierarchies > Protein families: signaling and cellular processes > Cytoskeleton proteins
- Chromosome and associated proteins > Eukaryotic type > Centrosome formation proteins > Microtubules and associated factors > gamma-tubulin ring complex
- Cytoskeleton proteins > Eukaryotic cytoskeleton proteins > Microtubules > Tubulin-binding proteins > Gamma-tubulin complex components

The ortholog described above: gamma-tubulin complex component 6
KEGG ortholog K16573
Symbol: TUBGCP6, GCP6

## Genes in model organisms
- Homo sapiens (human): TUBGCP6
- Mus musculus (house mouse): Tubgcp6
- Drosophila melanogaster (fruit fly): Dmel_CG5688
- Arabidopsis thaliana (thale cress): AT3G43610
- Rattus norvegicus (rat): Tubgcp6
- Danio rerio (zebrafish): tubgcp6
- Oryza sativa japonica (Japanese rice): 4336693

## References
- Murphy SM et al. GCP5 and GCP6: two new members of the human gamma-tubulin complex. Mol Biol Cell 12:3340-52 (2001) doi:10.1091/mbc.12.11.3340
